T-box(Trp) regulon
Lactobacillus plantarum WCFS1, RegPrecise 3

Biological process: Amino acid metabolism
Effector: Trp-tRNA
Regulator family: RF00230
Regulog: T-box(Trp) - Lactobacillaceae
Regulator type: RNA regulatory element
Size: 9 genes in 3 operons
Method: comparative genomics reconstruction; positions are relative to the first gene's start codon

Regulated operons:
- trpE-trpG-trpD-trpC-trpF-trpB-trpA. Element: TGAAACCGATGAAGT... at -372 (score 77.7). Genes: trpE (lp_1652): Anthranilate synthase, aminase component (EC 4.1.3.27) # TrpAa; trpG (lp_1653): Anthranilate synthase, amidotransferase component (EC 4.1.3.27) # TrpAb; trpD (lp_1654): Anthranilate phosphoribosyltransferase (EC 2.4.2.18); trpC (lp_1655): Indole-3-glycerol phosphate synthase (EC 4.1.1.48); trpF (lp_1656): Phosphoribosylanthranilate isomerase (EC 5.3.1.24); trpB (lp_1657): Tryptophan synthase beta chain (EC 4.2.1.20); trpA (lp_1658): Tryptophan synthase alpha chain (EC 4.2.1.20).
- trpS. Element: ATTAATCGTTGAAGA... at -246 (score 84.8). Genes: trpS (lp_0434): Tryptophanyl-tRNA synthetase (EC 6.1.1.2) ## type 2.
- oppA. Element: TTATAAACCAATGAG... at -396 (score 84.1). Genes: oppA (lp_0092): Oligopeptide ABC transporter, periplasmic oligopeptide-binding protein OppA (TC 3.A.1.5.1).
